GMP biosynthesis via salvage pathway in Klebsiella pneumoniae subsp. pneumoniae (strain ATCC 700721 / MGH 78578)

Class: Purine metabolism

Sub-pathway: GMP from guanine
Step 1 of 1: Xanthine-guanine phosphoribosyltransferase, gene gpt (KPN78578_02420), UniProt A6T532, EC 2.4.2.-, 2.4.2.22
  guanine + 5-phospho-alpha-D-ribose 1-diphosphate => GMP + diphosphate [RHEA:25424]
  xanthine + 5-phospho-alpha-D-ribose 1-diphosphate => XMP + diphosphate [RHEA:10800]
  hypoxanthine + 5-phospho-alpha-D-ribose 1-diphosphate => IMP + diphosphate [RHEA:17973]
  Cofactors: Mg(2+)
  Location: Cell inner membrane; Peripheral membrane protein
  Evidence for the pathway: by sequence model
